# Cell membrane
Organism: Homo sapiens
Source: UniProt location, location

Members (3696):
- 113, AAK1, AAMP, ABCA1, ABCA5, ABCA7, ABCA8, ABCB1, ABCB11, ABCB4, ABCB5, ABCB6, ABCC1, ABCC10, ABCC11, ABCC8, ABCG1, ABCG2, ABCG4, ABCG5, ABCG8, ABHD17A, ABHD17B, ABHD2, ACAP2, ACE, ACE2, ACHE, ACKR2, ACKR3, ACKR4, ACP3, ACSBG1, ACSL4, ACSL5, ACTN1, ACVR1B, ACVR2A, ACVR2B, ACVRL1, ADA, ADAM10, ADAM12, ADAM17, ADAM22, ADAM23, ADAM28, ADAM9, ADAP2, ADCY1
- ADCY10, ADCY2, ADCY3, ADCY4, ADCY5, ADCY6, ADCY8, ADCY9, ADCYAP1R1, ADD1, ADD2, ADD3, ADGRA2, ADGRB1, ADGRB2, ADGRB3, ADGRD1, ADGRE1, ADGRE2, ADGRE3, ADGRE4P, ADGRE5, ADGRF1, ADGRF5, ADGRG1, ADGRG3, ADGRG5, ADGRG6, ADGRL1, ADGRL3, ADGRL4, ADGRV1, ADI1, ADIPOR1, ADIPOR2, ADORA1, ADORA2A, ADORA2B, ADORA3, ADRA1A, ADRA1B, ADRA1D, ADRA2A, ADRA2B, ADRA2C, ADRB1, ADRB2, ADRB3, ADTRP, AGER
- AGTR1, AGTR2, AIFM2, AIG1, AJUBA, AKT1, AKT2, AKTIP, ALCAM, ALDH3B1, ALK, ALKAL1, ALKAL2, ALOX15, ALPG, ALPI, ALPL, ALPP, AMBP, AMER1, AMER2, AMER3, AMIGO1, AMIGO2, AMN, ANK2, ANK3, ANKH, ANKRD13A, ANKRD13B, ANKRD13D, ANKRD24, ANKRD27, ANO10, ANO2, ANO3, ANO4, ANO5, ANO6, ANO7, ANO8, ANO9, ANOS1, ANPEP, ANTXR1, ANTXR2, ANXA1, ANXA13, AOC1, AOC2
- AOC3, AP2A1, AP2A2, AP2B1, AP2M1, AP2S1, APBB1, APBB1IP, APC, APCDD1, APLNR, APLP1, APLP2, APOBR, APOLD1, APP, APPL2, AQP1, AQP10, AQP11, AQP2, AQP3, AQP4, AQP5, AQP7, AQP8, AQP9, ARAP1, ARAP3, ARF6, ARHGAP10, ARHGAP35, ARHGAP5, ARHGEF18, ARHGEF25, ARHGEF28, ARHGEF39, ARL13B, ARL4A, ARL4C, ARL4D, ARL6IP5, ARRB1, ARRB2, ARRDC1, ARRDC3, ARRDC4, ART3, ART4, ASAH2
- ASAP2, ASIC1, ASIC2, ASIC3, ASIC4, ASIC5, ASTL, ASTN1, ATF4, ATP10A, ATP10D, ATP11A, ATP11C, ATP1A1, ATP1A2, ATP1A3, ATP1A4, ATP1B1, ATP1B2, ATP2B1, ATP2B2, ATP2B3, ATP2B4, ATP2C2, ATP4B, ATP5F1A, ATP6V0A2, ATP7A, ATP8A1, ATP8A2, ATP8B1, ATP8B2, ATP8B4, ATP9A, ATRAID, ATRN, AVPR1A, AVPR1B, AVPR2, AXIN1, AXL, B4GALT1, BACE1, BACE2, BAIAP2L2, BAIAP3, BARGIN, BASP1, BCAM, BDKRB1
- BDKRB2, BEST1, BEST2, BEST3, BEST4, BFSP1, BFSP2, BIN1, BLK, BLNK, BLTP1, BLTP2, BMPR1A, BMPR1B, BMPR2, BOC, BRAF, BRS3, BST1, BST2, BTC, BTK, BTLA, BTN3A1, BTN3A2, BTN3A3, C11orf24, C1QBP, C1orf210, C2CD2L, C2CD5, C2orf88, C3AR1, C5AR1, C5AR2, CA12, CA2, CA4, CA9, CABP1, CABP2, CABP7, CACFD1, CACNA1A, CACNA1C, CACNA1G, CACNA1H, CACNA1S, CACNA2D1, CACNB1
- CACNB2, CACNG1, CACNG4, CACNG6, CACNG7, CACNG8, CADM1, CADM2, CADM3, CALCR, CALCRL, CALHM1, CALHM2, CALHM4, CALHM6, CALN1, CALY, CAMK1G, CAMK2D, CAMKV, CANT1, CAP1, CAP2, CAPN1, CAPN2, CAPNS1, CAPNS2, CARMIL1, CARMIL2, CARMIL3, CASK, CASP1, CASR, CATIP, CAV1, CAV2, CAV3, CAVIN1, CAVIN4, CBARP, CBL, CCDC198, CCDC25, CCDC78, CCDC88A, CCKAR, CCKBR, CCNY, CCNYL1, CCR1
- CCR10, CCR2, CCR3, CCR4, CCR5, CCR6, CCR7, CCR8, CCR9, CCRL2, CD109, CD14, CD151, CD160, CD163, CD163L1, CD164, CD177, CD180, CD19, CD1A, CD1B, CD1C, CD1D, CD2, CD200, CD200R1, CD209, CD22, CD226, CD24, CD244, CD247, CD27, CD274, CD28, CD300A, CD300C, CD300E, CD300LB, CD300LD, CD300LF, CD320, CD33, CD36, CD37, CD3D, CD3E, CD3G, CD4
- CD40, CD40LG, CD44, CD47, CD48, CD5, CD52, CD53, CD55, CD58, CD59, CD6, CD63, CD68, CD69, CD70, CD74, CD79A, CD79B, CD80, CD81, CD82, CD84, CD86, CD8A, CD8B, CD8B2, CD9, CD93, CD99L2, CDC42, CDC42BPB, CDC42SE1, CDC42SE2, CDCP1, CDH1, CDH10, CDH11, CDH12, CDH13, CDH15, CDH16, CDH17, CDH18, CDH19, CDH2, CDH20, CDH22, CDH23, CDH24
- CDH26, CDH3, CDH4, CDH5, CDH6, CDH7, CDH8, CDH9, CDHR1, CDHR3, CDIPT, CDK14, CDK16, CDK5, CDK5R2, CDON, CEACAM1, CEACAM5, CEACAM6, CEACAM7, CEACAM8, CELSR1, CELSR2, CELSR3, CEMIP, CEMIP2, CERK, CFAP95, CFC1, CFTR, CGAS, CHIC1, CHIC2, CHL1, CHP1, CHP2, CHRM1, CHRM2, CHRM3, CHRM4, CHRM5, CHRNA1, CHRNA10, CHRNA2, CHRNA3, CHRNA4, CHRNA5, CHRNA7, CHRNA9, CHRNB1
- CHRNB2, CHRNB3, CHRNB4, CHRND, CHRNE, CHRNG, CIB1, CIB2, CKAP4, CKB, CLASP2, CLCA1, CLCA2, CLCA4, CLCN1, CLCN2, CLCN3, CLCN5, CLDN1, CLDN10, CLDN11, CLDN12, CLDN14, CLDN15, CLDN16, CLDN18, CLDN19, CLDN2, CLDN20, CLDN22, CLDN23, CLDN24, CLDN25, CLDN3, CLDN34, CLDN4, CLDN5, CLDN6, CLDN7, CLDN8, CLDN9, CLDND1, CLEC10A, CLEC12A, CLEC12B, CLEC2A, CLEC2B, CLEC2D, CLEC4A, CLEC4C
- CLEC4D, CLEC4E, CLEC4G, CLEC4M, CLEC5A, CLEC6A, CLEC7A, CLECL1P, CLIC1, CLIC3, CLIC4, CLIC6, CLIP3, CLMP, CLN3, CLRN1, CLTRN, CMKLR1, CMKLR2, CMTM6, CNGA1, CNGA3, CNGB1, CNGB3, CNNM1, CNNM2, CNNM3, CNNM4, CNR1, CNR2, CNST, CNTFR, CNTN1, CNTN2, CNTN3, CNTN4, CNTN5, CNTN6, CNTNAP3, COBL, COL13A1, COL23A1, COMT, COPB1, COQ8B, CORIN, CORO1C, CPAMD8, CPD, CPLX3
- CPLX4, CPM, CPNE1, CPNE2, CPNE3, CPNE6, CPNE7, CPS1, CPTP, CR2, CRACR2A, CRCP, CRHR1, CRHR2, CRIM1, CRIPTO, CRIPTO3, CRK, CRLF2, CRTAM, CSF1, CSF1R, CSF2RA, CSF3R, CSK, CSMD2, CSMD3, CSNK1D, CSPG4, CSPG5, CT83, CTLA4, CTNNA1, CTNNA2, CTNNAL1, CTNNB1, CTNND1, CTSG, CTTN, CUBN, CX3CL1, CX3CR1, CXADR, CXCL16, CXCR1, CXCR2, CXCR3, CXCR4, CXCR5, CXCR6
- CYBA, CYBB, CYBRD1, CYLD, CYP2W1, CYSLTR1, CYSLTR2, CYTH1, CYTH2, CYTH3, CYTH4, DAB2IP, DAG1, DAGLA, DAGLB, DBNL, DCHS1, DCST1, DCSTAMP, DCUN1D3, DDR1, DDR2, DDX3X, DEF6, DENND2B, DENND4C, DES, DGKB, DGKD, DGKH, DGKK, DGKQ, DGKZ, DHH, DIAPH1, DIO1, DIO3, DIP2A, DIRAS1, DIRAS2, DIRAS3, DLG1, DLG2, DLG4, DLG5, DLGAP1, DLGAP2, DLGAP3, DLL4, DMD
- DMPK, DMTN, DNAJB4, DNAJC5, DNAJC9, DNER, DNM1, DOC2B, DOCK4, DOCK5, DOCK8, DOK3, DOK7, DPP10, DPP6, DRD1, DRD2, DRD3, DRD4, DRD5, DRP2, DSC1, DSC2, DSC3, DSCAM, DSCAML1, DSG1, DSG2, DSG3, DSG4, DSP, DSTYK, DTNA, DUSP15, DVL1, DVL2, DYNAP, DYNC2H1, DYSF, DYTN, ECE1, ECSCR, EDA, EDNRA, EDNRB, EEF1A1, EFNA1, EFNA2, EFNA3, EFNA4
- EFNA5, EFNB1, EFNB2, EFR3A, EFR3B, EGFR, EHD1, EHD2, EHD3, EHD4, EIF4A1, ELAPOR1, ELAPOR2, ELMO1, EMB, EMCN, EMP2, ENG, ENO1, ENO2, ENOX1, ENOX2, ENPEP, ENPP3, ENPP4, ENPP6, ENPP7, ENTPD2, ENTPD3, ENTPD6, ENTPD8, ENTREP1, EPB41L2, EPB41L3, EPB41L5, EPB42, EPHA1, EPHA10, EPHA2, EPHA3, EPHA4, EPHA5, EPHA7, EPHA8, EPHB1, EPHB2, EPHB3, EPHB4, EPN1, EPOR
- EPS15, EPS15L1, ERAS, ERBB2, ERBB3, ERBB4, EREG, ERMAP, ERRFI1, ERVFC1, ERVFRD-1, ERVK-10, ERVK-18, ERVK-19, ERVK-21, ERVK-24, ERVK-25, ERVK-5, ERVK-6, ERVK-7, ERVK-8, ERVK-9, ERVK13-1, ERVMER34-1, ERVPABLB-1, ERVS71-1, ERVW-1, ESAM, ESR1, ESYT1, ESYT2, ESYT3, EVC, EVC2, EWSR1, EXOC1, EXOC7, EXTL3, F11R, F2R, F2RL1, F2RL2, F2RL3, FAIM2, FAM120A, FAM168B, FAM171A1, FAM174B, FAM83F, FAP
- FARP1, FAS, FASLG, FAT1, FAT2, FBXW7-AS1, FCAMR, FCER1A, FCER1G, FCER2, FCGR1A, FCGR1BP, FCGR2A, FCGR2B, FCGR2C, FCGR3A, FCGR3B, FCGRT, FCHSD2, FCMR, FCN1, FCRL1, FCRL2, FCRL3, FCRL4, FCRL5, FCRL6, FER, FER1L5, FES, FEZ1, FFAR1, FFAR2, FFAR3, FFAR4, FGF13, FGFBP1, FGFR1, FGFR2, FGFR3, FGFR4, FGR, FIMP, FKRP, FLOT1, FLOT2, FLRT1, FLRT2, FLRT3, FLT1
- FLT3LG, FLT4, FLVCR1, FLVCR2, FMN1, FMN2, FMNL1, FMNL3, FMR1, FNBP1, FNBP1L, FNDC5, FOLH1, FOLR1, FOLR2, FPR1, FPR2, FPR3, FRAS1, FREM2, FRMD6, FRMD8, FRMPD1, FRRS1L, FSHR, FURIN, FXYD1, FXYD3, FXYD4, FXYD5, FXYD6, FXYD7, FYN, FZD1, FZD10, FZD2, FZD3, FZD4, FZD5, FZD6, FZD7, FZD8, FZD9, GAB2, GABBR1, GABBR2, GABRA1, GABRA2, GABRA3, GABRA4
- GABRA5, GABRA6, GABRB1, GABRB2, GABRB3, GABRD, GABRE, GABRG1, GABRG2, GABRG3, GABRP, GABRQ, GABRR1, GABRR2, GABRR3, GALR1, GALR2, GALR3, GAP43, GAPT, GAS1, GAS2L2, GBP1, GCGR, GCSAM, GDE1, GDF5, GDPD2, GEM, GFRA1, GFRA2, GFRA3, GFRA4, GFRAL, GGT1, GHR, GHRHR, GHSR, GIPR, GJA1, GJA10, GJA3, GJA4, GJA5, GJA8, GJA9, GJB1, GJB2, GJB3, GJB4
- GJB5, GJB6, GJB7, GJC1, GJC2, GJC3, GJD2, GJD3, GJD4, GJE1, GLDN, GLIPR1L1, GLP1R, GLP2R, GLRA1, GLRA2, GLRA3, GLRB, GLUL, GML, GNA11, GNA12, GNA13, GNAI1, GNAI2, GNAI3, GNAL, GNAO1, GNAQ, GNAS, GNB2, GNG10, GNG11, GNG12, GNG13, GNG14, GNG2, GNG3, GNG4, GNG5, GNG5B, GNG7, GNG8, GNGT1, GNGT2, GNRHR, GNRHR2, GOLGA7B, GOLPH3, GOT2
- GP2, GP6, GPBAR1, GPC1, GPC2, GPC3, GPC4, GPC5, GPC6, GPER1, GPHN, GPIHBP1, GPM6A, GPM6B, GPNMB, GPR101, GPR107, GPR119, GPR12, GPR132, GPR135, GPR139, GPR141, GPR142, GPR146, GPR148, GPR149, GPR15, GPR150, GPR151, GPR152, GPR153, GPR156, GPR158, GPR160, GPR161, GPR162, GPR17, GPR171, GPR173, GPR174, GPR176, GPR179, GPR18, GPR182, GPR183, GPR19, GPR20, GPR21, GPR22
- GPR25, GPR26, GPR27, GPR3, GPR31, GPR32, GPR32P1, GPR33, GPR34, GPR35, GPR37, GPR37L1, GPR39, GPR4, GPR42, GPR45, GPR50, GPR52, GPR55, GPR6, GPR61, GPR62, GPR63, GPR65, GPR68, GPR75, GPR78, GPR82, GPR83, GPR84, GPR85, GPR87, GPR88, GPRC5A, GPRC5B, GPRC5C, GPRC5D, GPRC6A, GPRIN1, GPSM1, GRAMD1A, GRAMD1B, GRAMD1C, GRAMD2A, GRB7, GRIA1, GRIA2, GRIA3, GRIA4, GRIK1
- GRIK2, GRIK3, GRIK4, GRIK5, GRIN1, GRIN2A, GRIN2B, GRIN2C, GRIN2D, GRIN3A, GRIN3B, GRK2, GRK5, GRM1, GRM2, GRM3, GRM4, GRM5, GRM6, GRM7, GRM8, GRPR, GSG1L, GSK3B, GUCA1B, GUCY2C, GYPA, GYPB, GYPC, HAS2, HAS3, HAVCR1, HAVCR2, HAX1, HCAR1, HCAR2, HCAR3, HCN1, HCN2, HCN3, HCN4, HCRTR1, HCRTR2, HEG1, HEPACAM, HERVK, HFE, HHIP, HJV, HLA-A
- HLA-B, HLA-C, HLA-DPA1, HLA-DPB1, HLA-DQA1, HLA-DQA2, HLA-DQB1, HLA-DQB2, HLA-DRA, HLA-DRB1, HLA-DRB3, HLA-DRB4, HLA-DRB5, HLA-E, HLA-F, HLA-G, HLA-H, HM13, HMGB1, HOMER2, HPN, HRAS, HRH1, HRH2, HRH3, HRH4, HSP90AA1, HSP90AB1, HSPA8, HTR1A, HTR1B, HTR1D, HTR1E, HTR1F, HTR2A, HTR2B, HTR2C, HTR3A, HTR3B, HTR3C, HTR3D, HTR3E, HTR4, HTR5A, HTR6, HTR7, HTRA1, HVCN1, HYAL2, HYAL3
- HYCC1, HYCC2, ICAM4, ICOS, ICOSLG, IDE, IFITM1, IFITM10, IFITM2, IFITM3, IFITM5, IFNAR1, IFNAR2, IFNGR1, IFNGR2, IGDCC4, IGF1R, IGFLR1, IGHA1, IGHA2, IGHD, IGHD1-1, IGHE, IGHG1, IGHG2, IGHG3, IGHG4, IGHJ1, IGHV1-18, IGHV1-2, IGHV1-24, IGHV1-3, IGHV1-38-4, IGHV1-45, IGHV1-46, IGHV1-58, IGHV1-69, IGHV1-69-2, IGHV1-69D, IGHV1-8, IGHV2-26, IGHV2-5, IGHV2-70, IGHV2-70D, IGHV3-11, IGHV3-13, IGHV3-15, IGHV3-16, IGHV3-20, IGHV3-21
- IGHV3-23, IGHV3-30, IGHV3-30-3, IGHV3-30-5, IGHV3-33, IGHV3-35, IGHV3-38, IGHV3-38-3, IGHV3-43, IGHV3-43D, IGHV3-48, IGHV3-49, IGHV3-53, IGHV3-64, IGHV3-64D, IGHV3-66, IGHV3-7, IGHV3-72, IGHV3-73, IGHV3-74, IGHV3-9, IGHV4-28, IGHV4-30-2, IGHV4-30-4, IGHV4-31, IGHV4-34, IGHV4-38-2, IGHV4-39, IGHV4-4, IGHV4-59, IGHV4-61, IGHV5-10-1, IGHV5-51, IGHV6-1, IGHV7-4-1, IGHV7-81, IGHV8-51-1, IGKC, IGKJ1, IGKV1-12, IGKV1-13, IGKV1-16, IGKV1-17, IGKV1-27, IGKV1-33, IGKV1-37, IGKV1-39, IGKV1-5, IGKV1-6, IGKV1-8
- IGKV1-9, IGKV1D-12, IGKV1D-13, IGKV1D-16, IGKV1D-17, IGKV1D-33, IGKV1D-37, IGKV1D-39, IGKV1D-42, IGKV1D-43, IGKV1D-8, IGKV2-24, IGKV2-28, IGKV2-29, IGKV2-30, IGKV2-40, IGKV2D-24, IGKV2D-26, IGKV2D-28, IGKV2D-29, IGKV2D-30, IGKV2D-40, IGKV3-11, IGKV3-15, IGKV3-20, IGKV3-7, IGKV3D-11, IGKV3D-15, IGKV3D-20, IGKV3D-7, IGKV4-1, IGKV5-2, IGKV6-21, IGKV6D-21, IGKV6D-41, IGLC1, IGLC2, IGLC3, IGLC6, IGLC7, IGLJ1, IGLV1-36, IGLV1-40, IGLV1-44, IGLV1-47, IGLV1-50, IGLV1-51, IGLV10-54, IGLV11-55, IGLV2-11
- IGLV2-14, IGLV2-18, IGLV2-23, IGLV2-33, IGLV2-8, IGLV3-1, IGLV3-10, IGLV3-12, IGLV3-16, IGLV3-19, IGLV3-21, IGLV3-22, IGLV3-25, IGLV3-27, IGLV3-32, IGLV3-9, IGLV4-3, IGLV4-60, IGLV4-69, IGLV5-37, IGLV5-39, IGLV5-45, IGLV5-48, IGLV5-52, IGLV6-57, IGLV7-43, IGLV7-46, IGLV8-61, IGLV9-49, IGSF11, IGSF23, IGSF8, IGSF9, IHH, IL10RA, IL13RA2, IL17RA, IL17RB, IL17RC, IL17RD, IL17RE, IL18RAP, IL1R1, IL1R2, IL1RAP, IL1RAPL1, IL1RL1, IL22RA1, IL23R, IL2RB
- IL2RG, IL31RA, IL3RA, IL4R, IL6R, IL6ST, IL7R, IL9R, ILDR1, ILK, INPP4A, INPP5A, INPP5D, INPP5E, INSR, IPCEF1, IQGAP1, IRGM, IRS4, ISLR2, ITCH, ITGA3, ITGA5, ITGA6, ITGA8, ITGAL, ITGAM, ITGAV, ITGB1, ITGB1BP1, ITGB2, ITGB3, ITGB4, ITGB5, ITGB6, ITGB7, ITGB8, ITLN1, ITM2C, ITPRIP, ITPRIPL1, ITSN1, IYD, IZUMO1, IZUMO1R, IZUMO3, JAG1, JAM2, JAM3, JAML
- JOSD1, JPH1, JPH2, JPH3, JPH4, JUP, KARS1, KCNA1, KCNA2, KCNA3, KCNA4, KCNA5, KCNA6, KCNAB1, KCNAB2, KCNB1, KCNB2, KCNC1, KCNC2, KCNC3, KCND1, KCND2, KCND3, KCNE1, KCNE2, KCNE3, KCNF1, KCNG1, KCNG2, KCNG3, KCNG4, KCNH1, KCNH2, KCNH3, KCNH6, KCNH7, KCNIP1, KCNIP2, KCNIP3, KCNIP4, KCNJ1, KCNJ12, KCNJ13, KCNJ15, KCNJ18, KCNJ2, KCNJ4, KCNK1, KCNK10, KCNK12
- KCNK13, KCNK16, KCNK17, KCNK18, KCNK2, KCNK3, KCNK4, KCNK9, KCNMA1, KCNN3, KCNN4, KCNQ1, KCNQ2, KCNQ3, KCNQ5, KCNS1, KCNS2, KCNS3, KCNT1, KCNT2, KCNU1, KCNV1, KCNV2, KCTD3, KCTD7, KDR, KEL, KIAA0319, KIAA0319L, KIR2DL1, KIR2DL2, KIR2DL3, KIR2DL4, KIR2DL5A, KIR2DL5B, KIR2DS1, KIR2DS2, KIR2DS3, KIR2DS4, KIR2DS5, KIR3DL1, KIR3DL2, KIR3DL3, KIR3DS1, KIRREL1, KIRREL2, KIRREL3, KISS1R, KIT, KITLG
- KL, KLB, KLRC1, KLRC2, KLRD1, KLRF2, KLRG1, KLRK1, KRAS, KREMEN1, KRIT1, KRT1, KSR1, L1CAM, LAG3, LAIR1, LAMP1, LAMP2, LAMP5, LANCL1, LANCL2, LAPTM4B, LAT, LAT2, LAX1, LCK, LDLR, LDLRAD3, LEPR, LGR4, LGR5, LGR6, LHCGR, LHFPL5, LIFR, LILRA2, LILRA4, LILRA5, LILRB1, LILRB2, LILRB3, LILRB4, LIMA1, LIME1, LIMS1, LIMS2, LIN7A, LIN7B, LIN7C, LINGO1
- LIPE, LIPH, LIPI, LITAF, LMBR1L, LMBRD1, LMBRD2, LNPEP, LPAR1, LPAR2, LPAR3, LPAR4, LPAR5, LPAR6, LPCAT1, LPCAT2, LPL, LPP, LPXN, LRBA, LRCH4, LRFN3, LRIG1, LRIG2, LRIG3, LRP1, LRP4, LRP6, LRP8, LRRC15, LRRC26, LRRC32, LRRC38, LRRC52, LRRC55, LRRC8A, LRRC8B, LRRC8C, LRRC8D, LRRC8E, LRRK1, LRRTM1, LRRTM2, LRRTM3, LRRTM4, LSAMP, LSP1, LSR, LTB4R, LTB4R2
- LTK, LY6D, LY6E, LY6G6C, LY6G6D, LY6G6F, LY6H, LY6K, LY6L, LY6S, LY9, LYN, LYNX1, LYPD1, LYPD2, LYPD3, LYPD4, LYPD5, LYPD6, LYPD6B, LYPD8, LYPLA1, LYSMD3, LYVE1, LZTS1, MACF1, MADD, MAEA, MAG, MAGED1, MAGEE1, MAGI1, MAGI2, MAGI3, MAGT1, MAL, MAL2, MAP3K12, MAP3K7, MAPKAP1, MAPT, MARCHF1, MARCHF2, MARCKS, MARCKSL1, MARCO, MARK1, MARK2, MARK3, MARVELD1
- MARVELD2, MAS1, MAS1L, MAST1, MAST2, MBLAC2, MC1R, MC2R, MC3R, MC4R, MC5R, MCC, MCF2L, MCHR1, MCHR2, MCOLN1, MCOLN2, MCOLN3, MDGA1, MDGA2, MEGF10, MEGF11, MELK, MELTF, MEP1B, MERTK, MFAP3, MFAP3L, MFSD10, MFSD13A, MFSD2A, MFSD2B, MFSD5, MIB1, MICA, MICALL2, MICB, MIEN1, MILR1, MINAR1, MINPP1, MIP, MLC1, MLIP, MLKL, MLNR, MME, MMP14, MMP16, MMP17
- MMP24, MMP25, MOG, MOSMO, MPDZ, MPIG6B, MPL, MPP1, MPP3, MPZ, MR1, MRAP, MRAP2, MRAS, MRC1, MRGPRD, MRGPRE, MRGPRF, MRGPRG, MRGPRX1, MRGPRX2, MRGPRX3, MRGPRX4, MS4A1, MSLN, MSN, MTM1, MTMR1, MTNR1A, MTNR1B, MTOR, MTUS1, MUC13, MUC15, MUC16, MUC17, MUC21, MUC4, MUCL3, MXRA8, MYH9, MYLIP, MYMK, MYMX, MYO1G, MYOF, MYOT, MYZAP, NAALAD2, NAE1
- NALCN, NALF1, NAPA, NCAM1, NCAM2, NCEH1, NCKAP1, NCKAP1L, NCMAP, NCR1, NCR2, NCR3, NCR3LG1, NCS1, NDRG1, NECAB2, NECAP1, NECAP2, NECTIN1, NECTIN2, NECTIN3, NECTIN4, NEDD4, NEGR1, NEO1, NETO1, NEU1, NEU3, NEU4, NEURL1, NF1, NFAM1, NFASC, NGFR, NHERF4, NINJ1, NINJ2, NIPA1, NIPA2, NIPAL4, NISCH, NKAIN1, NKAIN2, NKAIN3, NKAIN4, NKD1, NKD2, NKG7, NKTR, NLGN1
- NLGN2, NLGN3, NLGN4X, NLGN4Y, NLRP10, NLRP6, NMBR, NMUR1, NMUR2, NOD1, NOD2, NOS1, NOS3, NOSTRIN, NOTCH1, NOTCH2, NOTCH3, NOTCH4, NOX1, NOX3, NOX4, NOX5, NOXA1, NOXO1, NPBWR1, NPBWR2, NPC1L1, NPFFR1, NPFFR2, NPHS1, NPHS2, NPR2, NPR3, NPSR1, NPTN, NPY1R, NPY2R, NPY4R, NPY4R2, NPY5R, NRAC, NRAS, NRCAM, NRN1, NRN1L, NRP1, NRROS, NSMF, NT5E, NTM
- NTNG1, NTNG2, NTRK1, NTRK2, NTSR1, NTSR2, NUMA1, NUMB, OCLN, OLR1, OMG, OPALIN, OPCML, OPN1MW, OPN1MW2, OPN1MW3, OPN1SW, OPN3, OPN4, OPN5, OPRD1, OPRK1, OPRL1, OPRM1, OR10A2, OR10A3, OR10A4, OR10A5, OR10A6, OR10A7, OR10AC1, OR10AD1, OR10AG1, OR10C1, OR10D3, OR10D4P, OR10G2, OR10G3, OR10G4, OR10G6, OR10G7, OR10G8, OR10G9, OR10H1, OR10H2, OR10H3, OR10H4, OR10H5, OR10J1, OR10J3
- OR10J4, OR10J5, OR10J6P, OR10K1, OR10K2, OR10P1, OR10Q1, OR10R2, OR10S1, OR10T2, OR10V1, OR10W1, OR10X1, OR10Z1, OR11A1, OR11G2, OR11H1, OR11H12, OR11H2, OR11H4, OR11H6, OR11H7, OR11L1, OR12D1, OR12D2, OR12D3, OR13A1, OR13C2, OR13C3, OR13C4, OR13C5, OR13C6P, OR13C7, OR13C8, OR13C9, OR13D1, OR13F1, OR13G1, OR13H1, OR13J1, OR14A16, OR14A2, OR14C36, OR14I1, OR14J1, OR14K1, OR14L1, OR1A1, OR1A2, OR1B1
- OR1C1, OR1D2, OR1D4, OR1D5, OR1E1, OR1E2, OR1E3, OR1F1, OR1F12P, OR1F2P, OR1G1, OR1I1, OR1J1, OR1J2, OR1J4, OR1K1, OR1L1, OR1L3, OR1L4, OR1L6, OR1L8, OR1M1, OR1N1, OR1P1, OR1Q1, OR1S1, OR1S2, OR2A1, OR2A12, OR2A14, OR2A2, OR2A25, OR2A4, OR2A5, OR2A7, OR2AE1, OR2AG1, OR2AG2, OR2AJ1, OR2AK2, OR2AP1, OR2AT4, OR2B11, OR2B2, OR2B3, OR2B6, OR2B8, OR2C1, OR2C3, OR2D2
- OR2D3, OR2F1, OR2F2, OR2G2, OR2G3, OR2G6, OR2H1, OR2H2, OR2I1, OR2J1, OR2J2, OR2J3, OR2K2, OR2L13, OR2L2, OR2L3, OR2L5, OR2L8, OR2M2, OR2M3, OR2M4, OR2M5, OR2M7, OR2S2, OR2T1, OR2T10, OR2T11, OR2T12, OR2T2, OR2T27, OR2T29, OR2T3, OR2T33, OR2T34, OR2T35, OR2T4, OR2T5, OR2T6, OR2T7, OR2T8, OR2V1, OR2V2, OR2W1, OR2W3, OR2W5P, OR2W6P, OR2Y1, OR2Z1, OR3A1, OR3A2
- OR3A3, OR3A4P, OR4A15, OR4A16, OR4A47, OR4A4P, OR4A5, OR4A8, OR4B1, OR4C11, OR4C12, OR4C13, OR4C15, OR4C16, OR4C3, OR4C45, OR4C46, OR4C5, OR4C6, OR4D1, OR4D10, OR4D11, OR4D2, OR4D5, OR4D6, OR4D9, OR4E1, OR4E2, OR4F15, OR4F17, OR4F21, OR4F3, OR4F4, OR4F5, OR4F6, OR4K1, OR4K13, OR4K14, OR4K15, OR4K17, OR4K2, OR4K3, OR4K5, OR4L1, OR4M1, OR4M2, OR4N2, OR4N4, OR4N5, OR4P4
- OR4Q2, OR4Q3, OR4S1, OR4S2, OR4X1, OR4X2, OR51A2, OR51A4, OR51A7, OR51B2, OR51B4, OR51B5, OR51B6, OR51D1, OR51E1, OR51E2, OR51F1, OR51F2, OR51G1, OR51G2, OR51H1, OR51I1, OR51I2, OR51J1, OR51L1, OR51M1, OR51Q1, OR51S1, OR51T1, OR51V1, OR52A1, OR52A4P, OR52A5, OR52B2, OR52B4, OR52B6, OR52D1, OR52E1, OR52E2, OR52E4, OR52E5, OR52E6, OR52I1, OR52I2, OR52J3, OR52K1, OR52K2, OR52L1, OR52L2P, OR52M1
- OR52N1, OR52N2, OR52N4, OR52N5, OR52P1, OR52R1, OR52W1, OR52Z1P, OR56A1, OR56A3, OR56A4, OR56A5, OR56B1, OR56B2, OR56B4, OR5A1, OR5A2, OR5AC1, OR5AC2, OR5AK2, OR5AK3P, OR5AL1, OR5AN1, OR5AP2, OR5AR1, OR5AS1, OR5AU1, OR5B12, OR5B17, OR5B2, OR5B21, OR5B3, OR5BS1, OR5C1, OR5D13, OR5D14, OR5D16, OR5D18, OR5F1, OR5G3, OR5H1, OR5H14, OR5H15, OR5H2, OR5H6, OR5H8, OR5I1, OR5J2, OR5K1, OR5K2
- OR5K3, OR5K4, OR5L1, OR5L2, OR5M1, OR5M10, OR5M11, OR5M3, OR5M8, OR5M9, OR5P2, OR5P3, OR5T1, OR5T2, OR5T3, OR5V1, OR5W2, OR6A2, OR6B1, OR6B2, OR6B3, OR6C1, OR6C2, OR6C3, OR6C4, OR6C6, OR6C65, OR6C68, OR6C70, OR6C74, OR6C75, OR6C76, OR6F1, OR6J1, OR6K2, OR6K3, OR6K6, OR6M1, OR6N1, OR6N2, OR6P1, OR6Q1, OR6S1, OR6T1, OR6V1, OR6X1, OR6Y1, OR7A10, OR7A17, OR7A2P
- OR7A5, OR7C1, OR7C2, OR7D2, OR7D4, OR7E24, OR7G1, OR7G2, OR7G3, OR8A1, OR8B12, OR8B2, OR8B3, OR8B4, OR8B8, OR8D1, OR8D2, OR8D4, OR8G1, OR8G2P, OR8G3, OR8G5, OR8H1, OR8H2, OR8H3, OR8I2, OR8J1, OR8J3, OR8K1, OR8K3, OR8K5, OR8S1, OR8U1, OR8U3, OR8U8, OR8U9, OR9A1P, OR9A2, OR9A4, OR9G1, OR9G4, OR9G9, OR9H1, OR9I1, OR9K2, OR9Q1, OR9Q2, ORAI1, ORAI2, ORAI3
- OSBPL2, OSBPL3, OSBPL6, OSBPL7, OSCAR, OTOF, OTOP1, OTOP2, OTOP3, OXGR1, OXTR, P0DOX2, P0DOX3, P0DOX4, P0DOX5, P0DOX6, P0DOX7, P0DOX8, P2RX1, P2RX2, P2RX3, P2RX4, P2RX5, P2RX6, P2RX7, P2RY1, P2RY10, P2RY11, P2RY12, P2RY13, P2RY14, P2RY2, P2RY4, P2RY6, P2RY8, P4HB, PACC1, PACSIN1, PACSIN2, PACSIN3, PAG1, PAK1, PALM, PALM3, PALS1, PANX1, PANX2, PANX3, PAQR5, PAQR6
- PAQR7, PAQR8, PAQR9, PARD3, PARD6A, PARD6B, PARD6G, PARK7, PARM1, PARVA, PARVB, PARVG, PCDH1, PCDH10, PCDH11X, PCDH11Y, PCDH12, PCDH15, PCDH17, PCDH18, PCDH19, PCDH20, PCDH7, PCDH8, PCDH9, PCDHA1, PCDHA10, PCDHA11, PCDHA12, PCDHA13, PCDHA2, PCDHA3, PCDHA4, PCDHA5, PCDHA6, PCDHA7, PCDHA8, PCDHA9, PCDHAC1, PCDHAC2, PCDHB1, PCDHB10, PCDHB11, PCDHB12, PCDHB13, PCDHB14, PCDHB15, PCDHB18P, PCDHB2, PCDHB3
- PCDHB4, PCDHB5, PCDHB6, PCDHB7, PCDHB8, PCDHB9, PCDHGA1, PCDHGA10, PCDHGA11, PCDHGA12, PCDHGA2, PCDHGA3, PCDHGA4, PCDHGA5, PCDHGA6, PCDHGA7, PCDHGA8, PCDHGA9, PCDHGB1, PCDHGB2, PCDHGB3, PCDHGB4, PCDHGB5, PCDHGB6, PCDHGB7, PCDHGC3, PCDHGC4, PCDHGC5, PDCD1, PDCD10, PDCD1LG2, PDE2A, PDE4B, PDE6A, PDE6C, PDE9A, PDGFC, PDGFRA, PDGFRB, PDIA6, PDPK1, PDXP, PDZD11, PDZK1, PEAR1, PECAM1, PERP, PGAP6, PGCKA1, PGM5
- PHB1, PHB2, PHEX, PHKA1, PHKA2, PHKB, PI4K2A, PI4K2B, PI4KA, PICALM, PIEZO1, PIEZO2, PIGR, PIK3AP1, PIK3C2A, PIK3C2B, PIK3CG, PIK3IP1, PIK3R5, PIK3R6, PILRA, PIM1, PIP4K2A, PIP4K2B, PIP4P1, PIP4P2, PIP5K1A, PIP5K1B, PIP5K1C, PJA2, PKD1, PKD1L3, PKD2, PKD2L1, PKDREJ, PKHD1, PKN1, PKP1, PKP3, PKP4, PLA2G2A, PLA2G2F, PLA2G3, PLA2G4C, PLA2G4E, PLA2G4F, PLA2G5, PLA2G6, PLA2R1, PLAAT3
- PLAUR, PLCB4, PLCE1, PLCH2, PLD2, PLEKHA1, PLEKHA2, PLEKHG5, PLEKHH2, PLEKHM3, PLEKHN1, PLEKHO1, PLGRKT, PLIN4, PLLP, PLP1, PLPP1, PLPP2, PLPP3, PLPP5, PLPPR1, PLPPR5, PLSCR1, PLSCR4, PLVAP, PLXDC1, PLXNA1, PLXNA2, PLXNA3, PLXNA4, PLXNB1, PLXNB2, PLXNB3, PLXND1, PMP22, PNKD, PNPLA2, POPDC1, POPDC2, POTED, PPIP5K1, PPL, PPP1R16A, PPP1R16B, PPP1R9B, PPP3CA, PPP3R1, PPP5C, PRAME, PREX1
- PRF1, PRICKLE3, PRIMA1, PRKACA, PRKACB, PRKAR1A, PRKAR1B, PRKAR2A, PRKAR2B, PRKCA, PRKCD, PRKCE, PRKCG, PRKCQ, PRKD1, PRKD2, PRLHR, PRMT8, PRND, PRNP, PROKR1, PROKR2, PRR7, PRRG2, PRRG4, PRRT1, PRRT2, PRSS21, PRSS41, PRSS42P, PRSS55, PRSS8, PRTN3, PRX, PSCA, PSD, PSD2, PSD3, PSD4, PSEN1, PSENEN, PSKH1, PSTPIP1, PTAFR, PTCH1, PTCHD1, PTCRA, PTGDR, PTGDR2, PTGER1
- PTGER2, PTGER3, PTGER4, PTGFR, PTGIR, PTH1R, PTH2R, PTK2, PTK2B, PTOV1, PTP4A1, PTP4A2, PTP4A3, PTPN3, PTPN4, PTPRA, PTPRC, PTPRE, PTPRJ, PTPRK, PTPRM, PTPRN, PTPRR, PTPRS, PTPRU, PTPRZ1, PVR, PVRIG, PXDNL, PXK, Q9N2J8, Q9N2K0, QRFPR, QRICH1, QSOX2, RAB11A, RAB11FIP2, RAB13, RAB15, RAB19, RAB22A, RAB23, RAB25, RAB28, RAB29, RAB2B, RAB33A, RAB35, RAB38, RAB39A
- RAB39B, RAB3A, RAB3B, RAB3C, RAB3D, RAB40A, RAB40B, RAB40C, RAB44, RAB4B, RAB5A, RAB5B, RAB5C, RAB8A, RAB8B, RAB9A, RAB9B, RABAC1, RAC1, RAC3, RACGAP1, RACK1, RAET1G, RAET1L, RAF1, RALA, RALB, RALBP1, RALGPS1, RALGPS2, RAMP1, RAMP2, RAMP3, RANBP9, RANGRF, RAP1A, RAP1B, RAP1BL, RAPGEF2, RAPGEF6, RAPH1, RAPSN, RASA3, RASA4, RASA4B, RASD1, RASD2, RASGRF2, RASGRP1, RASGRP2
- RASGRP4, RASL10A, RASL10B, RBSN, RCC2, RDX, RECK, RELL1, RELL2, RELT, REM2, RET, RFFL, RFTN1, RFTN2, RGMA, RGMB, RGS1, RGS14, RGS2, RGS3, RGS6, RGS7, RGS7BP, RGS8, RHBDF2, RHBG, RHCG, RHD, RHEX, RHOA, RHOB, RHOC, RHOD, RHOF, RHOG, RHOH, RHOJ, RHOQ, RHOU, RHOV, RICTOR, RIMBP2, RIMS1, RIMS2, RIPK1, RIPK2, RIT1, RIT2, RND1
- RNF144A, RNF167, RNF34, RNF43, RNF5, ROBO1, ROCK1, ROCK2, ROR2, ROS1, RP2, RPE65, RPSA, RPSA2, RRAD, RRAS, RRAS2, RS1, RSC1A1, RTBDN, RTL8C, RTN2, RTN4, RTN4R, RTN4RL1, RTN4RL2, RTP1, RTP2, RUSC2, RXFP1, RXFP2, RXFP3, RXFP4, S100A12, S100A6, S100A8, S100A9, S1PR1, S1PR2, S1PR3, S1PR4, S1PR5, SCAMP5, SCARA5, SCARB1, SCIMP, SCN10A, SCN11A, SCN1A, SCN1B
- SCN2A, SCN2B, SCN3A, SCN3B, SCN4A, SCN4B, SCN5A, SCN7A, SCN8A, SCN9A, SCRIB, SCTR, SCUBE1, SDC3, SDCBP, SDCBP2, SDF4, SDK1, SDK2, SECTM1, SELE, SELENOK, SELL, SELP, SEMA4A, SEMA4D, SEMA4F, SEMA4G, SEMA6A, SEMA6B, SEMA6C, SEMA6D, SEMA7A, SEPHS1, SERINC2, SERINC3, SERINC5, SEZ6, SEZ6L2, SGCA, SGCB, SGCD, SGCE, SGCG, SGCZ, SGK1, SGMS2, SGPP1, SH2B2, SH2D3C
- SH3BGRL, SHB, SIDT2, SIGLEC1, SIGLEC10, SIGLEC14, SIGLEC6, SIGMAR1, SIRPB1, SIT1, SKAP1, SLA2, SLAMF1, SLAMF6, SLC10A1, SLC10A4, SLC10A7, SLC12A3, SLC12A4, SLC12A5, SLC12A6, SLC12A7, SLC12A9, SLC13A3, SLC13A5, SLC14A1, SLC14A2, SLC15A2, SLC16A1, SLC16A10, SLC16A11, SLC16A12, SLC16A13, SLC16A14, SLC16A2, SLC16A3, SLC16A4, SLC16A5, SLC16A7, SLC16A9, SLC17A3, SLC17A6, SLC17A7, SLC17A8, SLC19A1, SLC19A2, SLC1A1, SLC1A2, SLC1A3, SLC1A5
- SLC1A6, SLC20A1, SLC20A2, SLC22A1, SLC22A11, SLC22A15, SLC22A16, SLC22A17, SLC22A24, SLC22A3, SLC22A5, SLC22A7, SLC23A1, SLC23A2, SLC24A1, SLC24A2, SLC24A3, SLC24A4, SLC26A1, SLC26A11, SLC26A2, SLC26A3, SLC26A4, SLC26A6, SLC26A9, SLC27A1, SLC27A2, SLC27A5, SLC27A6, SLC28A1, SLC28A3, SLC29A1, SLC29A3, SLC29A4, SLC2A1, SLC2A11, SLC2A12, SLC2A13, SLC2A14, SLC2A2, SLC2A3, SLC2A4, SLC2A5, SLC2A7, SLC2A8, SLC2A9, SLC30A1, SLC30A10, SLC30A8, SLC31A1
- SLC34A1, SLC35G1, SLC35G2, SLC36A1, SLC36A2, SLC38A1, SLC38A2, SLC38A3, SLC38A4, SLC38A5, SLC38A6, SLC39A1, SLC39A10, SLC39A11, SLC39A14, SLC39A2, SLC39A3, SLC39A4, SLC39A6, SLC39A8, SLC39A9, SLC3A1, SLC3A2, SLC40A1, SLC41A1, SLC41A2, SLC43A1, SLC43A2, SLC44A1, SLC44A2, SLC44A5, SLC46A1, SLC46A2, SLC47A1, SLC47A2, SLC4A1, SLC4A11, SLC4A3, SLC4A4, SLC4A7, SLC4A8, SLC50A1, SLC51A, SLC51B, SLC52A1, SLC52A2, SLC52A3, SLC5A4, SLC5A5, SLC5A6
- SLC5A9, SLC6A1, SLC6A11, SLC6A12, SLC6A13, SLC6A19, SLC6A2, SLC6A3, SLC6A4, SLC6A5, SLC6A6, SLC6A8, SLC6A9, SLC7A1, SLC7A10, SLC7A11, SLC7A2, SLC7A3, SLC7A5, SLC7A6, SLC7A8, SLC7A9, SLC8A1, SLC8A2, SLC8A3, SLC9A1, SLC9A3, SLC9A5, SLC9A6, SLC9A7, SLC9A9, SLC9B2, SLCO1A2, SLCO1B3-SLCO1B7, SLCO1B7, SLCO1C1, SLCO2A1, SLCO2B1, SLCO4A1, SLCO5A1, SLCO6A1, SLITRK2, SLITRK4, SLITRK6, SLMAP, SMAGP, SMAP1, SMIM1, SMIM23, SMIM43
- SMIM9, SMO, SMPD2, SMPD3, SMPD4, SMPDL3B, SMURF1, SMURF2, SNAP23, SNAP25, SNAP91, SNTA1, SNTB1, SNTG2, SNX11, SNX18, SNX20, SNX5, SNX9, SOCS7, SORBS1, SORCS2, SORCS3, SORL1, SORT1, SPACA4, SPAM1, SPHK1, SPINT1, SPINT2, SPIRE1, SPIRE2, SPNS2, SPPL2B, SPRED1, SPRED2, SPRED3, SPRN, SPTBN1, SRC, SRGAP2, SSPN, SSTR1, SSTR2, SSTR3, SSTR4, SSTR5, ST8SIA2, STAB2, STAC
- STAC2, STAC3, STBD1, STEAP1, STEAP2, STEAP4, STIM1, STING1, STK10, STK17B, STK32A, STOM, STOML1, STOML2, STOML3, STRA6, STX19, STX1A, STX4, STXBP3, STXBP5, STXBP5L, SUCNR1, SUMO1, SUSD2, SUSD3, SVIL, SVIP, SWAP70, SYK, SYMPK, SYNDIG1, SYNE2, SYNJ2, SYT15, SYT3, SYT7, SYT8, SYTL1, SYTL2, SYTL4, TAAR1, TAAR2, TAAR3P, TAAR5, TAAR6, TAAR8, TAAR9, TACR1, TACR2
- TACR3, TAMALIN, TAOK3, TAPBPL, TARM1, TAS1R1, TAS1R2, TAS1R3, TAS2R16, TAS2R2, TAX1BP3, TBC1D10B, TBC1D24, TBC1D3, TBC1D30, TBC1D3B, TBC1D3C, TBC1D3D, TBC1D3E, TBC1D3F, TBC1D3G, TBC1D3H, TBC1D3I, TBC1D3K, TBC1D3L, TBXA2R, TCAF1, TCAF2, TCHP, TEC, TECTA, TECTB, TEK, TENM1, TENM2, TENM3, TENM4, TESC, TEX101, TFR2, TFRC, TGFA, TGFBR1, TGFBR2, TGFBR3, TGFBR3L, TGM2, TGOLN2, THEM4, THSD7A
- THY1, TIAM1, TICAM2, TIE1, TIGIT, TIMD4, TIRAP, TJAP1, TJP1, TJP2, TJP3, TLCD1, TLCD2, TLCD3A, TLN2, TLR1, TLR4, TLR5, TLR6, TM4SF5, TM7SF3, TMC1, TMC2, TMED1, TMED10, TMEFF1, TMEM100, TMEM102, TMEM106A, TMEM106B, TMEM117, TMEM119, TMEM120A, TMEM127, TMEM131L, TMEM147, TMEM150A, TMEM150B, TMEM150C, TMEM161B, TMEM163, TMEM170B, TMEM182, TMEM184A, TMEM198, TMEM204, TMEM219, TMEM233, TMEM240, TMEM25
- TMEM266, TMEM268, TMEM30A, TMEM30B, TMEM43, TMEM59, TMEM63A, TMEM63B, TMEM63C, TMEM65, TMEM67, TMEM81, TMEM87A, TMEM88, TMEM8B, TMEM98, TMIGD1, TMIGD2, TMPRSS11B, TMPRSS11D, TMPRSS11E, TMPRSS12, TMPRSS13, TMPRSS2, TMPRSS4, TMPRSS5, TMPRSS6, TMPRSS7, TMPRSS9, TNF, TNFAIP8L3, TNFRSF10A, TNFRSF10C, TNFRSF11A, TNFRSF14, TNFRSF17, TNFRSF18, TNFRSF1A, TNFRSF1B, TNFRSF21, TNFRSF25, TNFRSF8, TNFRSF9, TNFSF10, TNFSF11, TNFSF12, TNFSF13B, TNFSF18, TNK2, TNS2
- TP53I13, TPBG, TRA, TRABD2A, TRABD2B, TRAC, TRAF3IP3, TRAF4, TRAJ3, TRAJ31, TRAJ42, TRARG1, TRAT1, TRAV1-1, TRAV1-2, TRAV10, TRAV12-1, TRAV12-2, TRAV12-3, TRAV13-1, TRAV13-2, TRAV14DV4, TRAV16, TRAV17, TRAV18, TRAV19, TRAV2, TRAV20, TRAV21, TRAV22, TRAV23DV6, TRAV24, TRAV25, TRAV26-1, TRAV26-2, TRAV27, TRAV29DV5, TRAV3, TRAV30, TRAV34, TRAV35, TRAV36DV7, TRAV38-1, TRAV38-2DV8, TRAV39, TRAV4, TRAV40, TRAV41, TRAV5, TRAV6
- TRAV7, TRAV8-1, TRAV8-2, TRAV8-3, TRAV8-4, TRAV8-6, TRAV9-1, TRAV9-2, TRB, TRBC1, TRBC2, TRBD1, TRBJ1-1, TRBJ1-2, TRBJ1-3, TRBJ1-4, TRBJ1-5, TRBJ1-6, TRBJ2-1, TRBJ2-2, TRBJ2-3, TRBJ2-4, TRBJ2-5, TRBJ2-6, TRBJ2-7, TRBV10-1, TRBV10-2, TRBV10-3, TRBV11-1, TRBV11-2, TRBV11-3, TRBV12-3, TRBV12-4, TRBV12-5, TRBV13, TRBV14, TRBV16, TRBV17, TRBV18, TRBV19, TRBV2, TRBV20-1, TRBV23-1, TRBV24-1, TRBV25-1, TRBV27, TRBV28, TRBV29-1, TRBV3-1, TRBV30
- TRBV4-1, TRBV4-2, TRBV4-3, TRBV5-1, TRBV5-3, TRBV5-4, TRBV5-5, TRBV5-6, TRBV5-7, TRBV5-8, TRBV6-1, TRBV6-2, TRBV6-3, TRBV6-4, TRBV6-5, TRBV6-6, TRBV6-7, TRBV6-8, TRBV6-9, TRBV7-1, TRBV7-2, TRBV7-3, TRBV7-4, TRBV7-6, TRBV7-7, TRBV7-8, TRBV7-9, TRBV9, TRDC, TRDD1, TRDJ1, TRDN, TRDV1, TRDV2, TRDV3, TREH, TREM1, TREM2, TREML1, TREML2, TRGC1, TRGC2, TRGJ1, TRGV1, TRGV10, TRGV11, TRGV2, TRGV3, TRGV4, TRGV5
- TRGV8, TRGV9, TRHR, TRIM72, TRIP10, TRPA1, TRPC1, TRPC3, TRPC4, TRPC5, TRPC6, TRPC7, TRPM1, TRPM2, TRPM3, TRPM4, TRPM5, TRPM6, TRPM7, TRPM8, TRPV1, TRPV2, TRPV3, TRPV4, TRPV6, TSC22D1, TSHR, TSPAN1, TSPAN10, TSPAN12, TSPAN14, TSPAN15, TSPAN17, TSPAN33, TSPAN4, TSPAN5, TSPAN8, TSPO2, TTC17, TTC7A, TTC7B, TTMP, TTYH1, TTYH2, TTYH3, TUB, TULP1, TULP3, TXK, TYRO3
- TYROBP, UBE2B, UBE2D3, UBL3, UBQLN1, ULBP1, ULBP2, ULBP3, UMODL1, UNC13A, UNC13B, UNC5A, UNC5B, UNC5C, UNC5D, UNC79, UNC80, UNC93A, UPK2, UPK3B, USH1G, USP12, USP14, USP6, USP8, UTS2R, VAMP2, VAMP5, VAMP8, VANGL1, VANGL2, VAPA, VCAM1, VCL, VDAC1, VEPH1, VEZT, VHL, VIM, VIPR1, VIPR2, VLDLR, VMP1, VN1R1, VN1R17P, VN1R2, VN1R3, VN1R4, VN1R5, VNN1
- VNN2, VPS28, VSIR, VSTM4, VSTM5, VTCN1, VXN, WASHC2A, WASHC2C, WDPCP, WDR54, WLS, WNK2, WWP1, WWTR1, XCR1, XG, XKR3, XKR4, XKR5, XKR6, XKR7, XKR8, XKR9, XKRX, XPNPEP2, XPR1, YAP1, YES1, YIPF3, YRDC, ZACN, ZAN, ZAP70, ZDHHC2, ZDHHC20, ZDHHC21, ZDHHC4, ZDHHC5, ZG16B, ZMYND19, ZNRF3, ZP1, ZP2, ZP3, ZP4